Rras2 (MGI:MGI:1914172)
GO-CAM causal activity model. Organism: Mus musculus.

Annotated activities:
- Rras2 acts causally upstream of or within positive regulation of cell migration [genetic interaction: PMID 14724565]
- Rras2 acts causally upstream of or within Ras protein signal transduction [direct assay: PMID 11788587]
- Rras2 has protein binding; input Ralgds [physical interaction: PMID 11788587]
Other statements:
- Rras2 (located in intracellular anatomical structure) [direct assay: PMID 11788587]